hsa-miR-371b-3p
Homo sapiens, miRTarBase

Content: experimentally tested microRNA to target interactions; genes are those of the organism named

Weak evidence from HITS-CLIP, PMID 19536157 (3):
CTC1 SEPTIN5 TBC1D21

Weak evidence from HITS-CLIP, PMID 23313552 (3):
REL, CDK9, IGFBP3

Weak evidence from HITS-CLIP, PMID 23824327 (6):
- MAP3K9 (mitogen-activated protein kinase kinase kinase 9)
- NUDT16 (nudix hydrolase 16)
- PHACTR2 (phosphatase and actin regulator 2)
- SPN (sialophorin)
- UEVLD (UEV and lactate/malate dehyrogenase domains)
- ZC3H12B (zinc finger CCCH-type containing 12B)

Weak evidence from HITS-CLIP, PMID 27418678 (1):
XRRA1

Weak evidence from PAR-CLIP, HITS-CLIP, PMID 21572407 (1):
- OIP5 (Opa interacting protein 5)

Weak evidence from PAR-CLIP, PMID 20371350 (6):
- ANKRD52 (ankyrin repeat domain 52)
- ATXN1 (ataxin 1)
- CDCA8 (cell division cycle associated 8)
- CRKL (CRK like proto-oncogene, adaptor protein)
- NSA2 (NSA2 ribosome biogenesis factor)
- TRIM10 (tripartite motif containing 10)

Weak evidence from PAR-CLIP, PMID 21572407 (4):
SYNM TPM3 MAPK1 GDF11

Weak evidence from PAR-CLIP, PMID 22012620 (5):
AREL1, PPP2R5D, SAR1B, SMC1A, SRARP

Weak evidence from PAR-CLIP, PMID 22100165 (5):
CHML COX15 EVX2 FLT1 ZNF75A

Weak evidence from PAR-CLIP, PMID 22291592 (1):
- TMEM231 (transmembrane protein 231)

Weak evidence from PAR-CLIP, PMID 23446348 (4):
AFF1, BNIP2, FBXO6, NCAPD2

Weak evidence from PAR-CLIP, PMID 23592263 (4):
- BTG2 (BTG anti-proliferation factor 2)
- PRICKLE4 (prickle planar cell polarity protein 4)
- SHOC2 (SHOC2 leucine rich repeat scaffold protein)
- STAT3 (signal transducer and activator of transcription 3)

Weak evidence from PAR-CLIP, PMID 26701625 (7):
ADD1, COX6C, PIGO, RGP1, UBE2S, ZNF726, ZNF787

Weak evidence from PAR-CLIP, PMID 27292025 (4):
- ADAM22 (ADAM metallopeptidase domain 22)
- ESCO2 (establishment of sister chromatid cohesion N-acetyltransferase 2)
- F2RL2 (coagulation factor II thrombin receptor like 2)
- TMEM169 (transmembrane protein 169)
